# SATB1 (SATB homeobox 1)

Organism: Homo sapiens
Source: TRRUST v2
Content: regulatory links found by sentence-based text mining and checked by hand

Activated targets (8):
- GATA3 (GATA binding protein 3): PMID 20126258
- SPARC (secreted protein acidic and cysteine rich): PMID 17343824
- BCL2 (BCL2 apoptosis regulator): PMID 20564216, 21310710
- CDK4 (cyclin dependent kinase 4): PMID 22583549
- IL4 (interleukin 4): PMID 21799768
- SPI1 (Spi-1 proto-oncogene): PMID 17694175
- HBE1 (hemoglobin subunit epsilon 1): PMID 15618465
- MKI67 (marker of proliferation Ki-67): PMID 22839214

Repressed targets (2):
- IL5 (interleukin 5): PMID 20522714
- CYBB (cytochrome b-245 beta chain): PMID 14605447

Targets, direction not stated (5):
- CD8B (CD8 subunit beta): PMID 11937547
- CR2 (complement C3d receptor 2): PMID 19487031
- HDAC1 (histone deacetylase 1): PMID 15713622
- IL2 (interleukin 2): PMID 15713622
- IL2RA (interleukin 2 receptor subunit alpha): PMID 15713622
